Organism: Homo sapiens (Human)

Member: tRNA (guanine-N(7)-)-methyltransferase, gene METTL1, UniProt Q9UBP6, EC 2.1.1.33, 2.1.1.-
  guanosine(46) in tRNA + S-adenosyl-L-methionine = N(7)-methylguanosine(46) in tRNA + S-adenosyl-L-homocysteine [RHEA:42708] PMID:34352206, PMID:34352207, PMID:36599982, PMID:36599985, PMID:37369656
  a guanosine in mRNA + S-adenosyl-L-methionine => an N(7)-methylguanosine in mRNA + S-adenosyl-L-homocysteine [RHEA:60508] PMID:31031084, PMID:37379838
  a guanosine in miRNA + S-adenosyl-L-methionine => an N(7)-methylguanosine in miRNA + S-adenosyl-L-homocysteine [RHEA:60512] PMID:31031083
  Location: Nucleus
  Evidence for the pathway: experimental (PMID:12403464, PMID:36599982, PMID:36599985, PMID:37369656)
Member: tRNA (guanine-N(7)-)-methyltransferase non-catalytic subunit WDR4, gene WDR4, UniProt P57081
  Location: Nucleus. Chromosome
  Function: Non-catalytic component of the METTL1-WDR4 methyltransferase complex required for the formation of N(7)-methylguanine in a subset of RNA species, such as tRNAs, mRNAs and microRNAs (miRNAs) (PubMed:12403464, PubMed:31031083, PubMed:31031084, PubMed:36599982, PubMed:36599985, PubMed:37369656). In the METTL1-WDR4 methyltransferase complex, WDR4 acts as a scaffold for tRNA-binding (PubMed:36599982, PubMed:36599985, PubMed:37369656). Required for the formation of N(7)-methylguanine at position 46 (m7G46) in a large subset of tRNAs that contain the 5'-RAGGU-3' motif within the variable loop (PubMed:12403464, PubMed:34352206, PubMed:34352207, PubMed:36599982, PubMed:36599985, PubMed:37369656). M7G46 interacts with C13-G22 in the D-loop to stabilize tRNA tertiary structure and protect tRNAs from decay (PubMed:36599982, PubMed:36599985). Also required for the formation of N(7)-methylguanine at internal sites in a subset of mRNAs (PubMed:31031084, PubMed:37379838). Also required for methylation of a specific subset of miRNAs, such as let-7 (PubMed:31031083). Independently of METTL1, also plays a role in genome stability: localizes at the DNA replication site and regulates endonucleolytic activities of FEN1 (PubMed:26751069).
  Evidence for the pathway: experimental (PMID:12403464, PMID:36599982, PMID:36599985, PMID:37369656)

Pathway: N(7)-methylguanine-tRNA biosynthesis (trna modification) in Homo sapiens (Human).
